5'-methylthioinosine phosphorylase
KEGG ortholog K19696
Symbol: mtiP
EC: 2.4.2.44

Reactions catalysed:
5'-S-Methyl-5'-thioinosine + Orthophosphate <=> Hypoxanthine + S-Methyl-5-thio-D-ribose 1-phosphate (R09668)

Pathways:
Cysteine and methionine metabolism (map00270)
Metabolic pathways (map01100)

Functional classification:
Enzymes > 2. Transferases > 2.4  Glycosyltransferases > 2.4.2  Pentosyltransferases > 2.4.2.44  S-methyl-5'-thioinosine phosphorylase

Genes in model organisms:
Pseudomonas aeruginosa PAO1: PA3004

Cross-references:
COG: COG0005

References:
Guan R et al. Methylthioinosine phosphorylase from Pseudomonas aeruginosa. Structure and annotation of a novel enzyme in quorum sensing. Biochemistry 50:1247-54 (2011) PMID:21197954
